Mevalonate pathway
Homo sapiens pathway, WikiPathways WP3963
Classified as: isoprenoid metabolic pathway

The mevalonate pathway, also known as the isoprenoid pathway or HMG-CoA reductase pathway is an essential metabolic pathway present in eukaryotes, archaea, and some bacteria. The pathway produces two five-carbon building blocks called isopentenyl pyrophosphate (IPP) and dimethylallyl pyrophosphate (DMAPP), which are used to make isoprenoids, a diverse class of over 30,000 biomolecules such as cholesterol, vitamin K, coenzyme Q10, and all steroid hormones. (Wikipedia)

How the pathway is wired (the order is not curated; it follows the arrows of the diagram):
1. Acetyl-CoA => Acetoacetyl-CoA (catalysed by ACAT2)
2. Acetoacetyl-CoA -> HMG-CoA (catalysed by HMGCS1)
3. HMG-CoA -> mevalonate (catalysed by HMGCR)
4. mevalonate -> (R)-5-phosphomevalonate (catalysed by MVK)
5. (R)-5-phosphomevalonate -> (R)-5-diphosphomevalonate (catalysed by PMVK)
6. (R)-5-diphosphomevalonate -> Dimethylallyl diphosphate (catalysed by MVD)
7. Dimethylallyl diphosphate -> Geranyl diphosphate (catalysed by FDPS)
8. Geranyl diphosphate -> Dolichol (dashed line)
9. Geranyl diphosphate -> Ubiquinone (dashed line)
10. Geranyl diphosphate -> Cholesterol (dashed line)

Members (7): ACAT2, PMVK, MVD, HMGCS1, MVK, FDPS, HMGCR

Compounds: (R)-5-diphosphomevalonate, Dimethylallyl diphosphate, Acetyl-CoA, Dolichol, Ubiquinone, Geranyl diphosphate, Acetoacetyl-CoA, (R)-5-phosphomevalonate, HMG-CoA, mevalonate, Cholesterol

References:
- Mullen PJ et al. the interplay between cell signalling and the mevalonate pathway in cancer .